Netrin signalling
Organism: Homo sapiens
Source: CellChatDB v2

Ligand -> receptor pairs (+ joins subunits):
NTN1 -> DCC (cell-cell contact; PMID 22685302)
NTN1 -> DSCAM (cell-cell contact; PMID 18585357, 22685302)
NTN1 -> UNC5A (cell-cell contact; PMID 22685302)
NTN1 -> UNC5B (cell-cell contact; PMID 22685302)
NTN1 -> UNC5C (cell-cell contact; PMID 22685302)
NTN4 -> NTRK2 (cell-cell contact; PMID 34531526)
NTN4 -> UNC5B (cell-cell contact; PMID 31914695)
NTN4 -> UNC5D (cell-cell contact)

Ligand-side genes: NTN1 (Netrin-1); NTN4 (Netrin-4)
Receptor genes: DCC (Netrin receptor DCC); DSCAM (Cell adhesion molecule DSCAM); NTRK2 (BDNF/NT-3 growth factors receptor); UNC5A (Netrin receptor UNC5A); UNC5B (Netrin receptor UNC5B); UNC5C (Netrin receptor UNC5C); UNC5D (Netrin receptor UNC5D)